alpha,alpha-trehalose(in) = alpha,alpha-trehalose(out)
Rhea reaction RHEA:17629

Left side:
- alpha,alpha-trehalose [α,α-trehalose] (inside): CHEBI:16551; formula C12H22O11, charge 0; SMILES OC[C@H]1O[C@H](O[C@H]2O[C@H](CO)[C@@H](O)[C@H](O)[C@H]2O)[C@H](O)[C@@H](O)[C@@H]1O
Right side:
- alpha,alpha-trehalose [α,α-trehalose] (outside): CHEBI:16551; formula C12H22O11, charge 0; SMILES OC[C@H]1O[C@H](O[C@H]2O[C@H](CO)[C@@H](O)[C@H](O)[C@H]2O)[C@H](O)[C@@H](O)[C@@H]1O
Reaction SMILES (left to right): OC[C@H]1O[C@H](O[C@H]2O[C@H](CO)[C@@H](O)[C@H](O)[C@H]2O)[C@H](O)[C@@H](O)[C@@H]1O>>OC[C@H]1O[C@H](O[C@H]2O[C@H](CO)[C@@H](O)[C@H](O)[C@H]2O)[C@H](O)[C@@H](O)[C@@H]1O
Status: approved, transport across a membrane, chemically balanced.

Enzymes curated in Swiss-Prot (5 proteins, 5 organisms):
- Drosophila melanogaster (Fruit fly): Tret1, Trehalose transporter 1 (A1Z8N1; experimental; PMID:20035867, PMID:34032568)
- Homo sapiens (Human): SLC2A8, Solute carrier family 2, facilitated glucose transporter member 8 (Q9NY64; physiological direction right-to-left; experimental; PMID:27922102)
- Mus musculus (Mouse): Slc2a8, Solute carrier family 2, facilitated glucose transporter member 8 (Q9JIF3; experimental; PMID:27922102)
- Bos taurus (Bovine): SLC2A8, Solute carrier family 2, facilitated glucose transporter member 8 (P58354; by similarity)
- Rattus norvegicus (Rat): Slc2a8, Solute carrier family 2, facilitated glucose transporter member 8 (Q9JJZ1; by similarity)

Literature: PMID:17606922, PMID:27922102, PMID:20035867
